Left side:
- 3-hydroxy-3-(4-hydroxyphenyl)propanoyl-CoA [3-hydroxy-3-(4-hydroxyphenyl)propionyl-CoA(4−)]: CHEBI:73500; formula C30H40N7O19P3S, charge -4; SMILES CC(C)(COP(=O)([O-])OP(=O)([O-])OC[C@H]1O[C@@H](n2cnc3c(N)ncnc32)[C@H](O)[C@@H]1OP(=O)([O-])[O-])[C@@H](O)C(=O)NCCC(=O)NCCSC(=O)CC(O)c1ccc(O)cc1
Right side:
- 4-hydroxybenzaldehyde: CHEBI:17597; formula C7H6O2, charge 0; SMILES O=Cc1ccc(O)cc1
- acetyl-CoA [acetyl-CoA(4−)]: CHEBI:57288; formula C23H34N7O17P3S, charge -4; SMILES CC(=O)SCCNC(=O)CCNC(=O)[C@H](O)C(C)(C)COP(=O)([O-])OP(=O)([O-])OC[C@H]1O[C@@H](n2cnc3c(N)ncnc32)[C@H](O)[C@@H]1OP(=O)([O-])[O-]
Reaction SMILES (left to right): CC(C)(COP(=O)([O-])OP(=O)([O-])OC[C@H]1O[C@@H](N2C=NC3=C2N=CN=C3N)[C@H](O)[C@@H]1OP(=O)([O-])[O-])[C@@H](O)C(=O)NCCC(=O)NCCSC(=O)CC(O)C1=CC=C(O)C=C1>>[H]C(=O)C1=CC=C(O)C=C1.CC(=O)SCCNC(=O)CCNC(=O)[C@H](O)C(C)(C)COP(=O)([O-])OP(=O)([O-])OC[C@H]1O[C@@H](N2C=NC3=C2N=CN=C3N)[C@H](O)[C@@H]1OP(=O)([O-])[O-]
Status: approved, chemically balanced.

Enzymes curated in Swiss-Prot (1 proteins, 1 organisms):
- Pseudomonas fluorescens: Hydroxycinnamoyl-CoA hydratase-lyase (O69762; experimental; PMID:10222033)

Literature: PMID:10543794, PMID:18479250, PMID:22328668, PMID:9461612

These participants make up RHEA:40995: 3-hydroxy-3-(4-hydroxyphenyl)propanoyl-CoA = 4-hydroxybenzaldehyde + acetyl-CoA
Cross-references: MetaCyc RXN-13392
Comment: RHEA:40995 part of RHEA:62416
